Organism: Geobacter sp. (strain M21)

Sub-pathway: (S)-tetrahydrodipicolinate from L-aspartate
Step 3 of 4: 4-hydroxy-tetrahydrodipicolinate synthase, gene dapA (GM21_4144), UniProt C6E9Q9, EC 4.3.3.7
  L-aspartate 4-semialdehyde + pyruvate = (2S,4S)-4-hydroxy-2,3,4,5-tetrahydrodipicolinate + H2O + H(+) [RHEA:34171]
  Location: Cytoplasm
  Function: Catalyzes the condensation of (S)-aspartate-beta-semialdehyde [(S)-ASA] and pyruvate to 4-hydroxy-tetrahydrodipicolinate (HTPA).
  Evidence for the pathway: by sequence model
Step 4 of 4: 4-hydroxy-tetrahydrodipicolinate reductase, gene dapB (GM21_4143), UniProt C6E9Q8, EC 1.17.1.8
  (S)-2,3,4,5-tetrahydrodipicolinate + NAD(+) + H2O = (2S,4S)-4-hydroxy-2,3,4,5-tetrahydrodipicolinate + NADH + H(+) [RHEA:35323]
  (S)-2,3,4,5-tetrahydrodipicolinate + NADP(+) + H2O = (2S,4S)-4-hydroxy-2,3,4,5-tetrahydrodipicolinate + NADPH + H(+) [RHEA:35331]
  Location: Cytoplasm
  Function: Catalyzes the conversion of 4-hydroxy-tetrahydrodipicolinate (HTPA) to tetrahydrodipicolinate.
  Evidence for the pathway: by sequence model

Sub-pathway: LL-2,6-diaminopimelate from (S)-tetrahydrodipicolinate (aminotransferase route)
Step 1 of 1: LL-diaminopimelate aminotransferase, gene dapL (GM21_4142), UniProt C6E9Q7, EC 2.6.1.83
  (2S,6S)-2,6-diaminopimelate + 2-oxoglutarate = (S)-2,3,4,5-tetrahydrodipicolinate + L-glutamate + H2O + H(+) [RHEA:23988]
  Cofactors: pyridoxal 5'-phosphate
  Function: Involved in the synthesis of meso-diaminopimelate (m-DAP or DL-DAP), required for both lysine and peptidoglycan biosynthesis. Catalyzes the direct conversion of tetrahydrodipicolinate to LL-diaminopimelate.
  Evidence for the pathway: by sequence model

Pathway: L-lysine biosynthesis via DAP pathway (amino-acid biosynthesis) in Geobacter sp. (strain M21).
